EC 2.3.1.71: glycine N-benzoyltransferase

Reaction catalysed:
- benzoyl-CoA + glycine = N-benzoylglycine + CoA + H(+)
Comments:
- Not identical with EC 2.3.1.13 or EC 2.3.1.68.
Class: Transferases (EC 2.-.-.-) > Acyltransferases (EC 2.3.-.-) > Transferring groups other than amino-acyl groups (EC 2.3.1.-)
Rhea reactions: benzoyl-CoA + glycine = N-benzoylglycine + CoA + H(+) (RHEA:18493)

Swiss-Prot proteins (5 in 5 organisms):
- Bos taurus (Bovine): GLYAT (Q2KIR7)
- Homo sapiens (Human): GLYAT (Q6IB77)
- Mus musculus (Mouse): Glyat (Q91XE0)
- Pongo abelii (Sumatran orangutan) (Pongo pygmaeus abelii): GLYAT (Q5RFP0)
- Rattus norvegicus (Rat): Glyat (Q5PQT3)
